Organism: Neogale vison
Source: CORUM 5.0

Subunits:
SMAD3
SMUF2

Complex: SMURF2-SMAD3 complex, TGF(beta)-dependent